# DNAJC2
Organism: Homo sapiens
Identifier: Q99543
Protein name: DnaJ homolog subfamily C member 2

Regulation collected from pathway and interaction resources:
1. Binding partners, no direction known: HSPA14 [HINT, HPRD, IntAct; PMID 33961781, 35271311, 16002468]

Intercellular roles and location: intracellular